Ligand: HAMP
Organism: Homo sapiens
Protein name: Hepcidin

Receptors in cell-cell communication lists:
- SLC40A1 (Ferroportin): listed by NicheNet v1; predicted